beauverolide Ba, beauverolide Ka, beauverolide Ca biosynthetic gene cluster from Beauveria bassiana ARSEF 2860 (MIBiG BGC0002203)

Organism: Beauveria bassiana ARSEF 2860 (NCBI taxon 655819)
Biosynthetic class: NRPS, Type I; PKS; other
Locus: JH725181.1, positions 140202-173968. Evidence linking the locus to the compound: Knock-out studies
Annotation: completeness unknown, quality questionable.

Compounds
- beauverolide Ba: C31H49N3O5, 543.3672 Da; class Lipopeptide, Macrocyclic; moieties 3-hydroxy-4-methyldecanoic acid; SMILES CCCCCC[C@H]([C@@H]1CC(N[C@@H](C(C)C)C(N[C@@H](CC2=CC=CC=C2)C(N[C@H]([C@@H](CC)C)C(O1)=O)=O)=O)=O)C; structure evidence: Mass spectrometry [doi:10.1128/msphere.00667-20]
- beauverolide Ka: C37H50N4O5, 630.3781 Da; class Lipopeptide, Macrocyclic; moieties 3-hydroxy-4-methyldecanoic acid; SMILES CCCCCC[C@H]([C@@H]1CC(N[C@@H](CC2=CNC3=CC=CC=C32)C(N[C@@H](CC4=CC=CC=C4)C(N[C@H]([C@@H](CC)C)C(O1)=O)=O)=O)=O)C; structure evidence: Mass spectrometry [doi:10.1128/msphere.00667-20]
- beauverolide Ca: C35H49N3O5, 591.3672 Da; class Lipopeptide, Macrocyclic; moieties 3-hydroxy-4-methyldecanoic acid; SMILES CCCCCC[C@H]([C@@H]1CC(N[C@@H](CC2=CC=CC=C2)C(N[C@@H](CC3=CC=CC=C3)C(N[C@H]([C@@H](CC)C)C(O1)=O)=O)=O)=O)C; structure evidence: Mass spectrometry [doi:10.1128/msphere.00667-20]

Assembly line
Modules named Unk have no recorded position, so they may be out of order or listed twice.
Module Unk01 on BBA_08222 (NRPS type1): adenylation selecting valine, phenylalanine, tryptophan [Structure-based inference; Mass spectrometry]
Module Unk02 on BBA_08222 (NRPS type1): adenylation selecting phenylalanine [Structure-based inference [PMID 32878933]]
Module Unk03 on BBA_08222 (NRPS type1): adenylation selecting isoleucine [Structure-based inference [PMID 32878933]]

Genes, in cluster order
- BBA_08217 (EJP62830.1): 2OG-Fe(II) oxygenase family oxidoreductase. predicted role: biosynthetic, additional; domains 2OG-FeII_Oxy
- BBA_08218 (EJP62831.1): Acyl-CoA N-acyltransferase
- BBA_08219 (EJP62832.1): polyketide synthase, putative. predicted role: biosynthetic; domain order PKS_KS(Iterative-KS) - PKS_AT - PKS_DH - cMT - PKS_ER - PKS_KR - PKS_PP
- BBA_08220 (EJP62833.1): trichothecene 3-O-acetyltransferase. predicted role: biosynthetic, additional; domains Transferase
- BBA_08221 (EJP62834.1): 4-coumarate-CoA ligase. predicted role: biosynthetic, additional; domain order AMP-binding
- BBA_08222 (EJP62835.1): nonribosomal peptide synthase, putative. predicted role: biosynthetic; domain order PCP - Condensation_DCL - AMP-binding - PCP - Condensation_LCL - Condensation_DCL - AMP-binding - PCP - Condensation_DCL - AMP-binding - PCP - Epimerization - Condensation_DCL

References: PMID 32878933, doi:10.1128/msphere.00667-20